Methane metabolism /// One carbon pool by folate in an organism that the file does not name
Subsystem of OptFlux repository model iCM925, a genome-scale metabolic model of an organism that the file does not name. It holds 2 reactions and 1 gene.

reaction | equation | compartment | EC | gene rule | PMID
5,10-methylenetetrahydrofolate reductase (NADH) | 2 h + mlthf + nadh -> 5mthf + nad | cytoplasm | 1.5.1.20 | Cbei_1828 | -
5 10 methylenetetrahydrofolatereductase  NADPH | 2 h + mlthf + nadph -> 5mthf + nadp | cytoplasm | 1.5.1.20 | Cbei_1828 | -